# Interferon beta
KEGG drug group DG01751

Class:
* Immunological agent
* DG01752  Interferone

Members:
* D00746  Interferon beta-1b (USAN/INN); Interferon beta-1b (genetical recombination) (JAN)  <JP/US>
* D03304  Interferon beta (JAN)
* D04554  Interferon beta-1a (USAN); Interferon beta-1a (genetical recombination) (JAN)  <JP/US>
